GMP biosynthesis via salvage pathway in Streptococcus thermophilus (strain ATCC BAA-250 / LMG 18311)

Class: Purine metabolism

Sub-pathway: GMP from guanine
Step 1 of 1: Hypoxanthine-guanine phosphoribosyltransferase, gene hpt (stu0011), UniProt Q5M6K8, EC 2.4.2.8
  hypoxanthine + 5-phospho-alpha-D-ribose 1-diphosphate => IMP + diphosphate [RHEA:17973]
  guanine + 5-phospho-alpha-D-ribose 1-diphosphate => GMP + diphosphate [RHEA:25424]
  Cofactors: Mg(2+)
  Location: Cytoplasm
  Function: Purine salvage pathway enzyme that catalyzes the transfer of the ribosyl-5-phosphate group from 5-phospho-alpha-D-ribose 1-diphosphate (PRPP) to the N9 position of the 6-oxopurines hypoxanthine and guanine to form the corresponding ribonucleotides IMP (inosine 5'-monophosphate) and GMP (guanosine 5'-monophosphate), with the release of PPi.
  Evidence for the pathway: by similarity
